Left side:
- allocholate: CHEBI:137661; formula C24H39O5, charge -1; SMILES C[C@H](CCC(=O)[O-])[C@H]1CC[C@H]2[C@@H]3[C@H](O)C[C@H]4C[C@H](O)CC[C@]4(C)[C@H]3C[C@H](O)[C@]12C
- allodeoxycholoyl-CoA [allodeoxycholoyl-CoA(4−)]: CHEBI:137664; formula C45H70N7O19P3S, charge -4; SMILES C[C@H](CCC(=O)SCCNC(=O)CCNC(=O)[C@H](O)C(C)(C)COP(=O)([O-])OP(=O)([O-])OC[C@H]1O[C@@H](n2cnc3c(N)ncnc32)[C@H](O)[C@@H]1OP(=O)([O-])[O-])[C@H]1CC[C@H]2[C@@H]3CC[C@H]4C[C@H](O)CC[C@]4(C)[C@H]3C[C@H](O)[C@]12C
Right side:
- allocholoyl-CoA [allocholoyl-CoA(4−)]: CHEBI:137663; formula C45H70N7O20P3S, charge -4; SMILES C[C@H](CCC(=O)SCCNC(=O)CCNC(=O)[C@H](O)C(C)(C)COP(=O)([O-])OP(=O)([O-])OC[C@H]1O[C@@H](n2cnc3c(N)ncnc32)[C@H](O)[C@@H]1OP(=O)([O-])[O-])[C@H]1CC[C@H]2[C@@H]3[C@H](O)C[C@H]4C[C@H](O)CC[C@]4(C)[C@H]3C[C@H](O)[C@]12C
- allodeoxycholate: CHEBI:137662; formula C24H39O4, charge -1; SMILES C[C@H](CCC(=O)[O-])[C@H]1CC[C@H]2[C@@H]3CC[C@H]4C[C@H](O)CC[C@]4(C)[C@H]3C[C@H](O)[C@]12C
Reaction SMILES (left to right): [H][C@]12C[C@H](O)CC[C@]1(C)[C@@]1([H])C[C@H](O)[C@@]3(C)[C@@]([H])(CC[C@]3([H])[C@H](C)CCC(=O)[O-])[C@]1([H])[C@H](O)C2.[H][C@@]12CC[C@]3([H])[C@]([H])(C[C@H](O)[C@@]4(C)[C@@]3([H])CC[C@]4([H])[C@]([H])(C)CCC(=O)SCCNC(=O)CCNC(=O)[C@H](O)C(C)(C)COP(=O)([O-])OP(=O)([O-])OC[C@H]3O[C@@H](N4C=NC5=C4N=CN=C5N)[C@H](O)[C@@H]3OP(=O)([O-])[O-])[C@@]1(C)CC[C@@H](O)C2>>[H][C@]12C[C@H](O)CC[C@]1(C)[C@@]1([H])C[C@H](O)[C@@]3(C)[C@@]([H])(CC[C@]3([H])[C@]([H])(C)CCC(=O)SCCNC(=O)CCNC(=O)[C@H](O)C(C)(C)COP(=O)([O-])OP(=O)([O-])OC[C@H]3O[C@@H](N4C=NC5=C4N=CN=C5N)[C@H](O)[C@@H]3OP(=O)([O-])[O-])[C@]1([H])[C@H](O)C2.[H][C@@]12CC[C@]3([H])[C@]([H])(C[C@H](O)[C@@]4(C)[C@@]3([H])CC[C@]4([H])[C@H](C)CCC(=O)[O-])[C@@]1(C)CC[C@@H](O)C2
Status: approved, chemically balanced.

Enzymes curated in Swiss-Prot (2 proteins, 1 organisms):
- Clostridium scindens (strain JCM 10418 / VPI 12708): baiK, Bile acid CoA-transferase BaiK (B4YST4; physiological direction left-to-right; experimental; PMID:22021638); baiF, Bile acid CoA-transferase BaiF (P19413; physiological direction left-to-right; experimental; PMID:22021638)

Literature: PMID:22021638

These participants make up RHEA:53768: allocholate + allodeoxycholoyl-CoA = allocholoyl-CoA + allodeoxycholate
